MNXR150933: reaction in the MetaNetX namespace

Reaction: Lipoteichoic acid = Glycerophosphoglycoglycerolipid
Not balanced or not checked.
Compounds:
- Lipoteichoic acid (MNXM738732; keggC:C20898), C26H47O30P3*2, charge 0, SMILES [*]C(=O)OC[C@H](CO[C@@H]1O[C@H](CO[C@@H]2O[C@H](COP(=O)(O)OC[C@@H](O)COP(=O)(O)OC[C@@H](O)COP(=O)(O)OC[C@@H](O)CO)[C@@H](O)[C@H](O)[C@H]2O)[C@@H](O)[C@H](O)[C@H]1O)OC([*])=O
- Glycerophosphoglycoglycerolipid (MNXM741529; keggC:C06041), C20H33O20P*2, charge 0, SMILES [*]C(=O)OC[C@H](CO[C@@H]1O[C@H](CO[C@@H]2O[C@H](COP(=O)(O)OC[C@@H](O)CO)[C@@H](O)[C@H](O)[C@H]2O)[C@@H](O)[C@H](O)[C@H]1O)OC([*])=O

The same reaction in each source database:
- KEGG R10863: Glycerophosphoglycoglycerolipid <=> Lipoteichoic acid
